Reaction: H2O + L-gamma-Glutamyl hydrazide <-> L-Glutamate + Hydrazine (SABIO-RK)

Escherichia coli: CTP synthase (EC 6.3.4.2). Source: Alternative substrates for wild-type and L109A E. coli CTP Synthases (PMID 15511226).
  L-gamma-Glutamyl hydrazide + H2O => L-Glutamate + Hydrazine; concentration(L-gamma-Glutamyl hydrazide) 0.003 to 0.02 M, kcat/Km(L-gamma-Glutamyl hydrazide) 34 ± 4 M^-1 s^-1, concentration(Enzyme) 0.005 to 0.056 mg/ml